# competence protein ComEA
KEGG ortholog K02237
Symbol: comEA

Functional classification
  KEGG Orthology (KO) > Brite Hierarchies > Protein families: signaling and cellular processes > Secretion system
  Secretion system > Type II secretion system > Competence-related DNA transformation transporter (DNA-T) core components

Genes in model organisms
  Escherichia coli K-12 MG1655: ybaV
  Bacillus subtilis subsp. subtilis 168: comEA
  Mycobacterium tuberculosis H37Rv: Rv2415c
  Pseudomonas aeruginosa PAO1: PA3140

Cross-references
  COG: COG1555
  TC: 3.A.11.1 3.A.11.2

References
  Hahn J et al. Characterization of comE, a late competence operon of Bacillus subtilis required for the binding and uptake of transforming DNA. Mol Microbiol 10:99-111 (1993) PMID:7968523
